EC 1.14.14.178: steroid 22S-hydroxylase

Other names: CYP90B1; steroid C-22 hydroxylase
Class: Oxidoreductases (EC 1.-.-.-) > Acting on paired donors, with incorporation or reduction of molecular oxygen. The oxygen incorporated need not be derived from O2 (EC 1.14.-.-) > With reduced flavin or flavoprotein as one donor, and incorporation of one atom of oxygen (EC 1.14.14.-)
Reaction catalysed:
- a C27-steroid + reduced [NADPH--hemoprotein reductase] + O2 = a (22S)-22-hydroxy C27-steroid + oxidized [NADPH--hemoprotein reductase] + H2O + H(+)
- a C28-steroid + reduced [NADPH--hemoprotein reductase] + O2 = a (22S)-22-hydroxy C28-steroid + oxidized [NADPH--hemoprotein reductase] + H2O + H(+)
- a C29-steroid + reduced [NADPH--hemoprotein reductase] + O2 = a (22S)-22-hydroxy C29-steroid + oxidized [NADPH--hemoprotein reductase] + H2O + H(+)
Rhea reactions: a C27-steroid + reduced [NADPH--hemoprotein reductase] + O2 = a (22S)-22-hydroxy C27-steroid + oxidized [NADPH--hemoprotein reductase] + H2O + H(+) (RHEA:70059); a C28-steroid + reduced [NADPH--hemoprotein reductase] + O2 = a (22S)-22-hydroxy C28-steroid + oxidized [NADPH--hemoprotein reductase] + H2O + H(+) (RHEA:70063); a C29-steroid + reduced [NADPH--hemoprotein reductase] + O2 = a (22S)-22-hydroxy C29-steroid + oxidized [NADPH--hemoprotein reductase] + H2O + H(+) (RHEA:70067)
Comments:
- This plant cytochrome P450 (heme thiolate) enzyme participates in the biosynthesis of brassinosteroids.
- While in vivo substrates include C28-steroids such as campestanol, campesterol, and 6-oxocampestanol, the enzyme is able to catalyze the C-22 hydroxylation of a variety of C27, C28 and C29 steroids.
Cofactors recorded on its proteins: heme (4)
Pathways recorded on its proteins:
- Plant hormone biosynthesis; brassinosteroid biosynthesis (4)

Swiss-Prot proteins (4 in 4 organisms):
- Arabidopsis thaliana (Mouse-ear cress): CYP90B1 (O64989)
- Brachypodium distachyon (Purple false brome) (Trachynia distachya): CYP90B1 (I1H7R8)
- Oryza sativa subsp. indica (Rice): CYP90B2 (B8AJL3)
- Oryza sativa subsp. japonica (Rice): CYP90B2 (Q5CCK3)
